Zofenoprilat
KEGG compound C21576

Properties
- Formula: C15H19NO3S2
- Exact mass: 325.0806
- Mol weight: 325.45

Classification
- Prodrugs [br08324.html]

Cross-references
- CAS: 75176-37-3
- PubChem: 340076557
- PDB-CCD: ZED[PDBj]
